Drug: Modotuximab (USAN/INN)
KEGG drug D11125

## Properties
* Formula: C6500H10022N1722O2040S48
* Exact mass: 146378.0011
* Mol weight: 146468.65
* Type: Peptide Monoclonal antibody
* Sequence: (Heavy chain) QVQLQQPGAE LVEPGGSVKL SCKASGYTFT SHWMHWVKQR PGQGLEWIGE INPSSGRNNY NEKFKSKATL TVDKSSSTAY MQFSSLTSED SAVYYCVRYY GYDEAMDYWG QGTSVTVSSA STKGPSVFPL APSSKSTSGG TAALGCLVKD YFPEPVTVSW NSGALTSGVH TFPAVLQSSG LYSLSSVVTV PSSSLGTQTY ICNVNHKPSN TKVDKRVEPK SCDKTHTCPP CPAPELLGGP SVFLFPPKPK DTLMISRTPE VTCVVVDVSH EDPEVKFNWY VDGVEVHNAK TKPREEQYNS TYRVVSVLTV LHQDWLNGKE YKCKVSNKAL PAPIEKTISK AKGQPREPQV YTLPPSREEM TKNQVSLTCL VKGFYPSDIA VEWESNGQPE NNYKTTPPVL DSDGSFFLYS KLTVDKSRWQ QGNVFSCSVM HEALHNHYTQ KSLSLSPG (Light chain) DIVMTQAAFS NPVTLGTSAS ISCRSSKSLL HSNGITYLYW YLQKPGQSPQ LLIYQMSNLA SGVPDRFSSS GSGTDFTLRI SRVEAEDVGV YYCAQNLELP YTFGGGTKLE IKRTVAAPSV FIFPPSDEQL KSGTASVVCL LNNFYPREAK VQWKVDNALQ SGNSQESVTE QDSKDSTYSL SSTLTLSKAD YEKHKVYACE VTHQGLSSPV TKSFNRGEC (Disulfide bridge: H22-H96, H146-H202, H222-L219, H228-H'228, H231-H'231, H263-H323, H369-H427, H'22-H'96, H'146-H'202, H'222-L'219, H'263-H'323, H'369-H'427, L23-L93, L139-L199, L'23-L'93, L'139-L'199)

## Efficacy
* Antineoplastic

## Targets
* EGFR

## Pathways of the targets
* Ras signaling pathway (hsa04014)
* PI3K-Akt signaling pathway (hsa04151)
* Pathways in cancer (hsa05200)

## Classification
* Target-based classification of drugs > Protein kinases > Receptor tyrosine kinases (RTK) > EGFR family > EGFR

## Comment
* Treatment of cancer

## Cross-references
* CAS: 1310460-86-6
* PubChem: 376219049
